Early Activation of STAT3 Regulates Reactive Astrogliosis Induced by Diverse Forms of Neurotoxicity
Early Activation of STAT3 Regulates Reactive Astrogliosis Induced by Diverse Forms of Neurotoxicity. James P. O'Callaghan, et al. PLoS One. 2014;9(7):e102003. PMC4098997, Figure 13

Activation of STAT3 (pTYR 705) represents a signaling event common to neurotoxic insults and neuroinflammation. Neurotoxicity-related damage results in astrogliosis dependent on activation of STAT3 but does not require upstream signaling from proinflammatory cytokines and chemokines. Suppression of this neuroinflammatory response to neurotoxicity does not affect expression of GFAP or pSTAT3. LPS causes brain-wide neuroinflammation (represented by flames) characterized by activation of microglia and elaboration of proinflammatory cytokines/chemokines but not neurodegeneration. Neuroinflammation-related activation of microglia due to LPS does not lead to astrogliosis but also is associated with activation of STAT3 suppressible by glucocorticoids. Neuroinflammation likely activates a separate STAT3 pathway, perhaps in microglia. Identification of upstream effectors in these STAT3 pathways will aid in defining and manipulating signal transduction events that likely play roles in repair and neuroimmune responses.

Automatic matches of the figure's words to Homo sapiens gene names (unchecked): CXCL3, CXCL10, PF4, CXCL2, CXCL12, CXCL9, CXCL11, CXCL13, CXCL1, CXCL6, CXCL8, PPBP, IRF6, GFAP, CXCL5, CXCL14
